Pathway figure: Proposed model for Marf-mediated ER stress in FRDA flies
Paper: Mitofusin-Dependent ER Stress Triggers Glial Dysfunction and Nervous System Degeneration in a Drosophila Model of Friedreich’s Ataxia. Oliver Edenharter, et al. Front Mol Neurosci. 2018;11:38. PMC5845754, F10
Candidate Drosophila melanogaster genes, from OCR of the figure and alias matching: fh, Mef2, Pdk1, SERCA, ca
Candidate Homo sapiens genes, from OCR of the figure and alias matching: FH, FXN, PDK1
Candidate Mus musculus genes, from OCR of the figure and alias matching: fh, Fxn, Pdk1

Caption: Proposed model for Marf-mediated ER stress in FRDA flies. (A) Model suggested by our results. In short, mitofusin regulates the ER stress response in frataxin-deficient glia likely by mitochondria-ER tethering. Marf silencing is able to normalize the altered ER stress response and concomitantly to reverse the locomotor dysfunction, the brain degeneration and the accumulation of lipid droplets. (B) Hypothetical graphical model showing that ER-mitochondrial contacts might be mediating different phenotypes described in FRDA models. On the one hand, frataxin deficiency increases mitochondrial iron concentration. In parallel, iron stimulates sphingolipid synthesis in the ER. Sphingolipids activate the Pdk1/Mef2 pathway and might induce ER stress leading to cell death. Whether a transport of iron from the mitochondria to the ER is underpinning this effect still has to be demonstrated (Fe?). On the other hand, frataxin downregulation in mammalian cells has been shown to abolish mitochondrial buffering capacity for calcium. This results in an increased concentration of cytosolic calcium by inhibiting SERCA pumps, downregulating the calcium transporter NCLx and opening the MPTP. High calcium activates the nNOS pathway and the transcription factors CREB and NFAT3, leading also to cell death. Importantly, some crucial sphingolipids are synthesized in the MAMs and MAMs play critical roles in the regulation of Calcium homeostasis. Ca, Calcium; CREB, cAMP response element-binding protein; ER, Endoplasmic Reticulum; Fe, Iron; MAMs, Mitochondria-associated membranes, Mef2, myocyte enhancer factor-2; MPTP, Mitochondrial Permeability Transition Pore; nNOS, Neuronal nitric oxide synthases; Pdk1, 3-phosphoinositide dependent protein kinase-1.
